adenosine nucleotides degradation III (PWY-6617)

Organism: Pseudomonas aeruginosa PAO1
Source: PAMDB

Proteins:
AMP nucleosidase (amn, PA3970)

Metabolites:
H2O; AMP; adenine